L-N-delta-acetylornithine (cpd23977) in ModelSEED biochemistry

formula C7H14N2O3, charge 0, mass 174.0; SMILES CC(=O)NCCC[C@H]([NH3+])C(=O)[O-]; InChIKey SRXKAYJJGAAOBP-LURJTMIESA-N

Synonyms: N5-acetyl-L-ornithine; L-N5-acetylornithine; L-Ndelta-acetylornithine; Ndelta-acetyl-L-ornithine

MetaCyc CPD-13644

Formed in:
- Ornithine => L-N-delta-acetylornithine (rxn23093, EC 2.3.1.-)
- Acetyl-CoA + Ornithine <=> CoA + H+ + L-N-delta-acetylornithine (rxn41978)